Curated chemical-gene interactions, Comparative Toxicogenomics Database
Organism: Sus scrofa

The compound results in increased expression of mRNA:
- CYP2B6B, CYP3A39, GPX4, IFNG, IL1B, NR1I3, PPP2CA, SOD1 (PMID 36615853)
- CASP3, DNM1L, FIS1 (PMID 34811946)

The compound results in decreased expression of protein:
- BCL2, MKI67, TOMM20 (PMID 34811946)
- CLDN1, OCLN, TJP1 (PMID 36615853)

The compound results in increased expression of protein:
- CDK2, DNM1L, MYD88, PARP1 (PMID 34811946)
- AOC1 (PMID 36615853)

The compound results in decreased activity of protein:
- ACO1, GAPDH (PMID 11814328)
- TXNRD1 (PMID 17055214)

The compound results in decreased expression of mRNA:
- BCL2L1, OPA1 (PMID 34811946)
- GSTA1 (PMID 36615853)

The compound affects the expression of protein:
- FIS1, OPA1 (PMID 34811946)

The compound affects the activity of protein:
- G6PD, GSR (PMID 11814328)

The compound results in increased activity of protein:
- FABP2 (PMID 36615853)

The compound results in decreased phosphorylation of protein:
- MTOR (PMID 34811946)

Interactions in context:
- Glutathione inhibits the reaction [the compound results in increased expression of AOC1 protein] (PMID 36615853)
- MYD88 protein affects the reaction [the compound results in decreased expression of BCL2 protein] (PMID 34811946)
- MYD88 protein affects the reaction [the compound results in decreased expression of BCL2L1 mRNA] (PMID 34811946)
- 3-methyladenine affects the reaction [[MYD88 protein affects the susceptibility to the compound] which affects the expression of BECN1 mRNA] (PMID 34811946)
- 3-methyladenine affects the reaction [the compound affects the reaction [MYD88 protein affects the expression of BECN1 protein]] (PMID 34811946)
- [MYD88 protein affects the susceptibility to the compound] which affects the expression of BECN1 mRNA (PMID 34811946)
- the compound affects the reaction [MYD88 protein affects the expression of BECN1 protein] (PMID 34811946)
- Sirolimus affects the reaction [[MYD88 protein affects the susceptibility to the compound] which affects the expression of BECN1 mRNA] (PMID 34811946)
- Sirolimus affects the reaction [the compound affects the reaction [MYD88 protein affects the expression of BECN1 protein]] (PMID 34811946)
- MYD88 protein affects the reaction [the compound results in increased activity of and results in increased cleavage of CASP3 protein] (PMID 34811946)
- MYD88 protein affects the reaction [the compound results in increased expression of CASP3 mRNA] (PMID 34811946)
- the compound results in increased activity of and results in increased cleavage of CASP3 protein (PMID 34811946)
- 3-methyladenine affects the reaction [[MYD88 protein affects the susceptibility to the compound] which affects the activity of CAT protein] (PMID 34811946)
- CAT protein inhibits the reaction [the compound results in increased abundance of Hydrogen Peroxide] (PMID 11039594)
- CAT protein results in decreased susceptibility to the compound (PMID 10752666)
- [MYD88 protein affects the susceptibility to the compound] which affects the activity of CAT protein (PMID 34811946)
- MYD88 protein affects the reaction [the compound results in increased expression of CDK2 protein] (PMID 34811946)
- [Glutathione co-treated with the compound] results in decreased expression of CYP2B6B mRNA (PMID 36615853)
- Glutathione inhibits the reaction [the compound results in increased expression of CYP3A39 mRNA] (PMID 36615853)
- 3-methyladenine affects the reaction [[MYD88 protein affects the susceptibility to the compound] which affects the expression of DCTN4 mRNA] (PMID 34811946)
- [MYD88 protein affects the susceptibility to the compound] which affects the expression of DCTN4 mRNA (PMID 34811946)
- Sirolimus affects the reaction [[MYD88 protein affects the susceptibility to the compound] which affects the expression of DCTN4 mRNA] (PMID 34811946)
- [Glutathione co-treated with the compound] results in increased expression of DNAJC7 mRNA (PMID 36615853)
- 3-methyladenine affects the reaction [MYD88 protein affects the reaction [the compound results in increased expression of DNM1L mRNA]] (PMID 34811946)
- 3-methyladenine affects the reaction [MYD88 protein affects the reaction [the compound results in increased expression of DNM1L protein]] (PMID 34811946)
- MYD88 protein affects the reaction [the compound results in increased expression of DNM1L mRNA] (PMID 34811946)
- MYD88 protein affects the reaction [the compound results in increased expression of DNM1L protein] (PMID 34811946)
- Sirolimus affects the reaction [MYD88 protein affects the reaction [the compound results in increased expression of DNM1L mRNA]] (PMID 34811946)
- Glutathione inhibits the reaction [the compound results in increased activity of FABP2 protein] (PMID 36615853)
- 3-methyladenine affects the reaction [MYD88 protein affects the reaction [the compound results in increased expression of FIS1 mRNA]] (PMID 34811946)
- MYD88 protein affects the reaction [the compound affects the expression of FIS1 protein] (PMID 34811946)
- MYD88 protein affects the reaction [the compound results in increased expression of FIS1 mRNA] (PMID 34811946)
- Sirolimus affects the reaction [MYD88 protein affects the reaction [the compound affects the expression of FIS1 protein]] (PMID 34811946)
- Sirolimus affects the reaction [MYD88 protein affects the reaction [the compound results in increased expression of FIS1 mRNA]] (PMID 34811946)
- Selenium inhibits the reaction [the compound results in decreased activity of GAPDH protein] (PMID 17055214)
- [Glutathione co-treated with the compound] results in increased expression of GCLM mRNA (PMID 36615853)
- 3-methyladenine affects the reaction [[MYD88 protein affects the susceptibility to the compound] which affects the expression of GPX1 mRNA] (PMID 34811946)
- [MYD88 protein affects the susceptibility to the compound] which affects the expression of GPX1 mRNA (PMID 34811946)
- [MYD88 protein affects the susceptibility to the compound] which affects the expression of GPX1 protein (PMID 34811946)
- Sirolimus affects the reaction [[MYD88 protein affects the susceptibility to the compound] which affects the expression of GPX1 mRNA] (PMID 34811946)
- [Glutathione co-treated with the compound] results in increased expression of GPX4 mRNA (PMID 36615853)
- Glutathione inhibits the reaction [the compound results in decreased expression of GSTA1 mRNA] (PMID 36615853)
- [Glutathione co-treated with the compound] results in increased expression of GSTA2 mRNA (PMID 36615853)
- [Glutathione co-treated with the compound] results in decreased expression of HSP90AA1 mRNA (PMID 36615853)
- Glutathione inhibits the reaction [the compound results in increased expression of IFNG mRNA] (PMID 36615853)
- [Glutathione co-treated with the compound] results in increased expression of IL10 mRNA (PMID 36615853)
- 3-methyladenine affects the reaction [the compound affects the reaction [MYD88 protein affects the lipidation of MAP1LC3B protein]] (PMID 34811946)
- the compound affects the reaction [MYD88 protein affects the lipidation of MAP1LC3B protein] (PMID 34811946)
- Sirolimus affects the reaction [the compound affects the reaction [MYD88 protein affects the lipidation of MAP1LC3B protein]] (PMID 34811946)
- 3-methyladenine affects the reaction [MYD88 protein affects the reaction [the compound results in decreased expression of MKI67 protein]] (PMID 34811946)
- MYD88 protein affects the reaction [the compound results in decreased expression of MKI67 protein] (PMID 34811946)
- MYD88 protein affects the reaction [the compound results in decreased phosphorylation of MTOR protein] (PMID 34811946)
- 3-methyladenine affects the reaction [MYD88 protein affects the reaction [the compound results in decreased expression of OPA1 mRNA]] (PMID 34811946)
- 3-methyladenine affects the reaction [MYD88 protein affects the reaction [the compound results in decreased expression of TOMM20 protein]] (PMID 34811946)
- 3-methyladenine affects the reaction [MYD88 protein affects the reaction [the compound results in increased expression of PARP1 protein]] (PMID 34811946)
- 3-methyladenine affects the reaction [[MYD88 protein affects the susceptibility to the compound] which affects the expression of SOD1 mRNA] (PMID 34811946)
- 3-methyladenine affects the reaction [the compound affects the reaction [MYD88 protein affects the expression of SQSTM1 protein]] (PMID 34811946)
- 3-methyladenine affects the reaction [the compound affects the reaction [MYD88 protein affects the phosphorylation of TP53 protein]] (PMID 34811946)
- MYD88 protein affects the reaction [the compound affects the expression of OPA1 protein] (PMID 34811946)
- MYD88 protein affects the reaction [the compound results in decreased expression of OPA1 mRNA] (PMID 34811946)
- MYD88 protein affects the reaction [the compound results in decreased expression of TOMM20 protein] (PMID 34811946)
- MYD88 protein affects the reaction [the compound results in increased expression of PARP1 protein] (PMID 34811946)
- [MYD88 protein affects the susceptibility to the compound] which affects the expression of SOD1 mRNA (PMID 34811946)
- [MYD88 protein affects the susceptibility to the compound] which affects the expression of SOD1 protein (PMID 34811946)
- MYD88 protein results in increased susceptibility to the compound (PMID 34811946)
- the compound affects the reaction [MYD88 protein affects the expression of SQSTM1 protein] (PMID 34811946)
- the compound affects the reaction [MYD88 protein affects the phosphorylation of TP53 protein] (PMID 34811946)
- Sirolimus affects the reaction [MYD88 protein affects the reaction [the compound affects the expression of OPA1 protein]] (PMID 34811946)
- Sirolimus affects the reaction [MYD88 protein affects the reaction [the compound results in decreased expression of OPA1 mRNA]] (PMID 34811946)
- Sirolimus affects the reaction [[MYD88 protein affects the susceptibility to the compound] which affects the expression of SOD1 mRNA] (PMID 34811946)
- Sirolimus affects the reaction [the compound affects the reaction [MYD88 protein affects the expression of SQSTM1 protein]] (PMID 34811946)
- Glutathione inhibits the reaction [the compound results in increased expression of NR1I3 mRNA] (PMID 36615853)
- Glutathione inhibits the reaction [the compound results in decreased expression of OCLN protein] (PMID 36615853)
- [Glutathione co-treated with the compound] affects the expression of SOD2 mRNA (PMID 36615853)
- Glutathione inhibits the reaction [the compound results in decreased expression of TJP1 protein] (PMID 36615853)
- Selenium inhibits the reaction [the compound results in decreased activity of TXNRD1 protein] (PMID 17055214)

Effects on cell and tissue processes:
- 3-methyladenine affects the reaction [MYD88 protein affects the reaction [the compound results in increased apoptotic process]], in Intestine, Small, Enterocytes, Cell Line (PMID 34811946)
- Glutathione inhibits the reaction [the compound results in increased apoptotic process], in Ileum (PMID 36615853)
- MYD88 protein affects the reaction [the compound results in increased apoptotic process], in Intestine, Small, Enterocytes, Cell Line (PMID 34811946)
- the compound results in increased apoptotic process, in Ileum (PMID 36615853)
- the compound results in increased apoptotic process, in Intestine, Small, Enterocytes, Cell Line (PMID 34811946)
- MYD88 protein affects the reaction [[the compound affects ATP metabolic process] which results in decreased abundance of Adenosine Triphosphate], in Intestine, Small, Enterocytes, Cell Line (PMID 34811946)
- the compound affects ATP metabolic process, in Intestine, Small, Enterocytes, Cell Line (PMID 34811946)
- [the compound affects ATP metabolic process] which results in decreased abundance of Adenosine Triphosphate, in Intestine, Small, Enterocytes, Cell Line (PMID 34811946)
- 3-methyladenine affects the reaction [MYD88 protein affects the reaction [the compound results in increased autophagosome assembly]], in Intestine, Small, Enterocytes, Cell Line, Mitochondria (PMID 34811946)
- MYD88 protein affects the reaction [the compound results in increased autophagosome assembly], in Intestine, Small, Enterocytes, Cell Line, Mitochondria (PMID 34811946)
- the compound results in increased autophagosome assembly, in Intestine, Small, Enterocytes, Cell Line, Mitochondria (PMID 34811946)
- Sirolimus affects the reaction [MYD88 protein affects the reaction [the compound results in increased autophagosome assembly]], in Intestine, Small, Enterocytes, Cell Line, Mitochondria (PMID 34811946)
- MYD88 protein affects the reaction [the compound results in decreased cell population proliferation], in Intestine, Small, Enterocytes, Cell Line (PMID 34811946)
- the compound results in decreased cell population proliferation, in Intestine, Small, Enterocytes, Cell Line (PMID 34811946)
- MYD88 protein affects the reaction [the compound results in decreased cellular metabolic process], in Intestine, Small, Enterocytes, Cell Line (PMID 34811946)
- the compound results in decreased cellular metabolic process, in Intestine, Small, Enterocytes, Cell Line (PMID 34811946)
- 3-methyladenine affects the reaction [MYD88 protein affects the reaction [the compound results in decreased cellular respiration]], in Intestine, Small, Enterocytes, Cell Line (PMID 34811946)
- MYD88 protein affects the reaction [the compound results in decreased cellular respiration], in Intestine, Small, Enterocytes, Cell Line (PMID 34811946)
- the compound results in decreased cellular respiration, in Intestine, Small, Enterocytes, Cell Line (PMID 34811946)
- 3-methyladenine affects the reaction [MYD88 protein affects the reaction [[the compound results in increased detection of oxidative stress] which results in increased abundance of Malondialdehyde]], in Intestine, Small, Enterocytes, Cell Line (PMID 34811946)
- Glutathione inhibits the reaction [[the compound results in increased detection of oxidative stress] which results in increased abundance of Malondialdehyde], in Serum (PMID 36615853)
- MYD88 protein affects the reaction [[the compound results in increased detection of oxidative stress] which results in increased abundance of Malondialdehyde], in Intestine, Small, Enterocytes, Cell Line (PMID 34811946)
- the compound results in increased detection of oxidative stress, in Serum (PMID 36615853)
- the compound results in increased detection of oxidative stress, in Intestine, Small, Enterocytes, Cell Line (PMID 34811946)
- [the compound results in increased detection of oxidative stress] which results in increased abundance of Malondialdehyde, in Serum (PMID 36615853)
- [the compound results in increased detection of oxidative stress] which results in increased abundance of Malondialdehyde, in Intestine, Small, Enterocytes, Cell Line (PMID 34811946)
- 3-methyladenine affects the reaction [MYD88 protein affects the reaction [[the compound results in increased DNA catabolic process, endonucleolytic] which results in increased abundance of 8-Hydroxy-2'-Deoxyguanosine]], in Intestine, Small, Enterocytes, Cell Line (PMID 34811946)
- 3-methyladenine affects the reaction [MYD88 protein affects the reaction [[the compound results in increased DNA catabolic process, endonucleolytic] which results in increased expression of H2AX protein]], in Intestine, Small, Enterocytes, Cell Line (PMID 34811946)
- MYD88 protein affects the reaction [the compound results in increased DNA catabolic process, endonucleolytic], in Intestine, Small, Enterocytes, Cell Line (PMID 34811946)
- MYD88 protein affects the reaction [[the compound results in increased DNA catabolic process, endonucleolytic] which results in increased abundance of 8-Hydroxy-2'-Deoxyguanosine], in Intestine, Small, Enterocytes, Cell Line (PMID 34811946)
- MYD88 protein affects the reaction [[the compound results in increased DNA catabolic process, endonucleolytic] which results in increased expression of H2AX protein], in Intestine, Small, Enterocytes, Cell Line (PMID 34811946)
- the compound results in increased DNA catabolic process, endonucleolytic, in Intestine, Small, Enterocytes, Cell Line (PMID 34811946)
- [the compound results in increased DNA catabolic process, endonucleolytic] which results in increased abundance of 8-Hydroxy-2'-Deoxyguanosine, in Intestine, Small, Enterocytes, Cell Line (PMID 34811946)
- [the compound results in increased DNA catabolic process, endonucleolytic] which results in increased expression of H2AX protein, in Intestine, Small, Enterocytes, Cell Line (PMID 34811946)
- Glutathione inhibits the reaction [[the compound affects glutathione metabolic process] which results in increased abundance of Glutathione Disulfide], in Ileum (PMID 36615853)
- the compound affects glutathione metabolic process, in Ileum (PMID 36615853)
- [the compound affects glutathione metabolic process] which results in increased abundance of Glutathione Disulfide, in Ileum (PMID 36615853)
- 3-methyladenine affects the reaction [[MYD88 protein affects the susceptibility to the compound] which affects glutathione peroxidase activity], in Intestine, Small, Enterocytes, Cell Line (PMID 34811946)
- [MYD88 protein affects the susceptibility to the compound] which affects glutathione peroxidase activity, in Intestine, Small, Enterocytes, Cell Line (PMID 34811946)
- the compound results in increased glutathione peroxidase activity, in Serum (PMID 36615853)
- MYD88 protein affects the reaction [[the compound affects mitochondrion organization] which results in decreased mitochondrion], in Intestine, Small, Enterocytes, Cell Line, Mitochondria (PMID 34811946)
- [the compound affects mitochondrion organization] which results in decreased mitochondrion, in Intestine, Small, Enterocytes, Cell Line, Mitochondria (PMID 34811946)
- MYD88 protein affects the reaction [the compound affects mitochondrion organization], in Intestine, Small, Enterocytes, Cell Line, Mitochondria (PMID 34811946)
- the compound affects mitochondrion organization, in Intestine, Small, Enterocytes, Cell Line, Mitochondria (PMID 34811946)
- MYD88 protein affects the reaction [[the compound affects mitotic cell cycle process] which results in decreased mitotic G1 phase], in Intestine, Small, Enterocytes, Cell Line (PMID 34811946)
- MYD88 protein affects the reaction [[the compound affects mitotic cell cycle process] which results in increased mitotic S phase], in Intestine, Small, Enterocytes, Cell Line (PMID 34811946)
- the compound affects mitotic cell cycle process, in Intestine, Small, Enterocytes, Cell Line (PMID 34811946)
- [the compound affects mitotic cell cycle process] which results in decreased mitotic G1 phase, in Intestine, Small, Enterocytes, Cell Line (PMID 34811946)
- [the compound affects mitotic cell cycle process] which results in increased mitotic S phase, in Intestine, Small, Enterocytes, Cell Line (PMID 34811946)
- 3-methyladenine affects the reaction [MYD88 protein affects the reaction [the compound results in increased NADH dehydrogenase (ubiquinone) activity]], in Intestine, Small, Enterocytes, Cell Line, Mitochondria (PMID 34811946)
- MYD88 protein affects the reaction [the compound results in increased NADH dehydrogenase (ubiquinone) activity], in Intestine, Small, Enterocytes, Cell Line, Mitochondria (PMID 34811946)
- the compound results in increased NADH dehydrogenase (ubiquinone) activity, in Intestine, Small, Enterocytes, Cell Line, Mitochondria (PMID 34811946)
- 3-methyladenine affects the reaction [MYD88 protein affects the reaction [[the compound affects reactive oxygen species metabolic process] which results in increased abundance of Reactive Oxygen Species]], in Intestine, Small, Enterocytes, Cell Line (PMID 34811946)
- MYD88 protein affects the reaction [[the compound affects reactive oxygen species metabolic process] which results in increased abundance of Reactive Oxygen Species], in Intestine, Small, Enterocytes, Cell Line (PMID 34811946)
- the compound affects reactive oxygen species metabolic process, in Intestine, Small, Enterocytes, Cell Line (PMID 34811946)
- [the compound affects reactive oxygen species metabolic process] which results in increased abundance of Reactive Oxygen Species, in Intestine, Small, Enterocytes, Cell Line (PMID 34811946)
- 3-methyladenine affects the reaction [MYD88 protein affects the reaction [the compound affects regulation of mitochondrial membrane potential]], in Intestine, Small, Enterocytes, Cell Line, Mitochondria (PMID 34811946)
- MYD88 protein affects the reaction [the compound affects regulation of mitochondrial membrane potential], in Intestine, Small, Enterocytes, Cell Line, Mitochondria (PMID 34811946)
- the compound affects regulation of mitochondrial membrane potential, in Intestine, Small, Enterocytes, Cell Line, Mitochondria (PMID 34811946)
- 3-methyladenine affects the reaction [[MYD88 protein affects the susceptibility to the compound] which affects superoxide dismutase activity], in Intestine, Small, Enterocytes, Cell Line (PMID 34811946)
- Glutathione inhibits the reaction [the compound results in decreased superoxide dismutase activity], in Serum (PMID 36615853)
- [MYD88 protein affects the susceptibility to the compound] which affects superoxide dismutase activity, in Intestine, Small, Enterocytes, Cell Line (PMID 34811946)
- the compound results in decreased superoxide dismutase activity, in Serum (PMID 36615853)
- 3-methyladenine affects the reaction [MYD88 protein affects the reaction [the compound results in increased ubiquinol-cytochrome-c reductase activity]], in Intestine, Small, Enterocytes, Cell Line, Mitochondria (PMID 34811946)
- MYD88 protein affects the reaction [the compound results in increased ubiquinol-cytochrome-c reductase activity], in Intestine, Small, Enterocytes, Cell Line, Mitochondria (PMID 34811946)
- the compound results in increased ubiquinol-cytochrome-c reductase activity, in Intestine, Small, Enterocytes, Cell Line, Mitochondria (PMID 34811946)

Compound: Paraquat (MeSH D010269)
